Regulon: SphR regulon
Species: Cyanothece sp. PCC 8801
Database: RegPrecise 3
Biological process: Phosphate metabolism
Effector: Inorganic phosphate
Regulator family: OmpR
Regulator locus tag: PCC8801_3460
Regulog: SphR - Cyanobacteria
Regulator type: Transcription factor
Regulation mode: repressor (activator)
Size: 15 genes in 12 operons
Method: comparative genomics reconstruction; positions are relative to the first gene's start codon

Regulated operons:
- pstS-pstC-pstA-pstB. Site: TTTTATCA-(3)-GTTTACCT-(3)-CTTAACCC at -108 (score 9.8). Genes: pstS (PCC8801_1024): Phosphate ABC transporter, substrate-binding protein; pstC (PCC8801_1023): Phosphate ABC transporter, transmembrane protein 1; pstA (PCC8801_1022): Phosphate ABC transporter, transmembrane protein 2; pstB (PCC8801_1021): Phosphate ABC transporter, ATP-binding protein.
- sphX. Site: CTTAGCAT-(3)-CTTTTTCT-(3)-GCTAAACT at -157 (score 8.1). Genes: sphX (PCC8801_4067): Phosphate ABC transport system, substrate-binding protein.
- SYNPCC7002_A1357. Site: AATAAATT-(3)-TCTTATTT-(3)-ATTATCTT at -43 (score 7.5). Genes: SYNPCC7002_A1357 (PCC8801_1847): Conserved hypothetical protein.
- purF. Site: GATAAGAT-(3)-GTTAAAGA-(3)-GTTAAAAT at -104 (score 7.5). Genes: purF (PCC8801_4178): Amidophosphoribosyltransferase (EC 2.4.2.14).
- nucH. Site: ATTAAACT-(3)-CTTAAATT-(3)-GTTAAATA at -246 (score 9.8). Genes: nucH (PCC8801_1683): Endonuclease/exonuclease/phosphatase.
- fbp. Site: TTAAAATT-(3)-TTTTATTT-(3)-CTTTTATT at -278 (score 7.9). Genes: fbp (PCC8801_0430): Fructose 1,6-bisphosphatase I (EC 3.1.3.11).
- cysR. Site: TTTAATCT-(3)-GATTACCT-(3)-GTTTACCT at -91 (score 9.7). Genes: cysR (PCC8801_0346): Transcription regulator, Fnr-Crp family.
- ackA. Site: CTTTGACC-(3)-GTTTACCA-(3)-CTTAACCT at -183 (score 9.1). Genes: ackA (PCC8801_3887): Acetate kinase (EC 2.7.2.1).
- spoT. Site: TTTAACAG-(3)-CTAAACCT-(3)-TTTAAACT at -224 (score 8.5). Genes: spoT (PCC8801_1433): Guanosine-3',5'-bis(diphosphate) 3'-diphosphatase (EC 3.1.7.2).
- ppk. Site: TATTACCT-(3)-TATAGCCT-(3)-GATAGCCT at -95 (score 7.2). Genes: ppk (PCC8801_1625): Polyphosphate kinase (EC 2.7.4.1).
- rsbU. Site: ATTAACGC-(3)-GATTAACC-(3)-CCTAATTA at -162 (score 7.4). Genes: rsbU (PCC8801_3662): Protein serine/threonine phosphatase.
- SYNPCC7002_A0979. Site: CATAATGA-(3)-TTTTAAGA-(3)-GTTAAAAA at -232 (score 7.1). Genes: SYNPCC7002_A0979 (PCC8801_2302): Transcription regulator, OmpR family.
